folC-dedD
Escherichia coli K-12 MG1655, RegulonDB 14.5

Location: 2431022-2432942, reverse strand
Promoter sequences: the transcription start is the capital letter

Genes in order:
1. folC (b2315): bifunctional folylpolyglutamate synthetase / dihydrofolate synthetase
2. dedD (b2314): cell division protein DedD

Transcription units:
- folC, dedD; ends at a mapped terminator. Weak evidence, PMID 31964733.
